Receptor: TMEM259
Organism: Homo sapiens
Protein name: Membralin

Ligands in cell-cell communication lists:
1. ADRB2 (Beta-2 adrenergic receptor): listed by Cellinker (via LIANA)